Text mining of the figure suggests these Homo sapiens genes: GLI3, ORM2, ORM1

Caption: Schematic diagram of yeast sphingolipid biosynthesis from endogenous and exogenous precursors. Myriocin is a potent inhibitor of SPT (), which is the first and rate-limiting enzyme of the sphingolipid biosynthesis pathway (). Previous studies proposed that Orm proteins are dynamic negative regulators of SPT and their activities are inversely proportional to sphingolipid levels (). Exogenous sphingoid bases (DHS and PHS) can be converted into ceramides in the endoplasmic reticulum after phosphorylation and dephosphorylation by the indicated enzymes and can then be incorporated into complex sphingolipids (; ; ).
Paper: Orm protein phosphoregulation mediates transient sphingolipid biosynthesis response to heat stress via the Pkh-Ypk and Cdc55-PP2A pathways. Yidi Sun, et al. Mol Biol Cell. 2012 Jun 15;23(12):2388-2398. PMC3374756, F1
Pathway figure: Schematic diagram of yeast sphingolipid biosynthesis from endogenous and exogenous precursors
